tozasertib
Mus musculus, Comparative Toxicogenomics Database, MeSH C484810

Tozasertib results in increased expression of mRNA:
- Cela2a, Cpb1, Ctrb1 (PMID 18765535)

Effects on cell and tissue processes:
- [Vorinostat co-treated with tozasertib] results in increased apoptotic process, in K562 Cells (PMID 18829489)
